Reaction: N-acetyl-D-glucosamine (MNXM1105935) + Keratan sulfate I, degradation product 26 (MNXM8795) = Keratan sulfate I, degradation product 25 (MNXM11987) + H2O (WATER)
Not balanced or not checked.
Compounds:
- N-acetyl-D-glucosamine (MNXM1105935; chebi:506227), C8H15NO6, charge 0, SMILES CC(=O)N[C@H]1C(O)O[C@H](CO)[C@@H](O)[C@@H]1O
- Keratan sulfate I, degradation product 26 (MNXM8795; biggM:ksi_deg26)
- Keratan sulfate I, degradation product 25 (MNXM11987; biggM:ksi_deg25)
- H2O (WATER; mnx:WATER), H2O, charge 0, SMILES [H]O[H]

The same reaction in each source database:
- BiGG: N-Acetyl-D-glucosamine + Keratan sulfate I, degradation product 26 = H2O H2O + Keratan sulfate I, degradation product 25

Names: Beta-N-acetylhexosaminidase, lysosomal

Source identifiers: BiGG NACHEX16ly
MetaNetX MNXR101815
